FGFR2-c-Cbl-Lyn-Fyn complex

Organism: Homo sapiens

Subunits:
E3 ubiquitin-protein ligase CBL (CBL, UniProt P22681), EC 6.3.2.-. Participates in signal transduction in hematopoietic cells. Adapter protein that functions as a negative regulator of many signaling pathways that start from receptors at the cell surface. Acts as an E3 ubiquitin-protein ligase, which accepts ubiquitin from specific E2 ubiquitin-conjugating enzymes, and then transfers it to substrates promoting their degradation by the proteasome. Recognizes activated receptor tyrosine kinases, including PDGFA, EGF and CSF1, and terminates signaling
Fibroblast growth factor receptor 2 (FGFR2, UniProt P21802), EC 2.7.10.1. Receptor for acidic and basic fibroblast growth factors
Tyrosine-protein kinase Fyn (FYN, UniProt P06241), EC 2.7.10.2. Implicated in the control of cell growth. Plays a role in the regulation of intracellular calcium levels, with isoform 2 showing the greater ability to mobilize cytoplasmic calcium in comparison to isoform 1. Required in brain development and mature brain function with important roles in the regulation of axon growth, axon guidance, and neurite extension. Blocks axon outgrowth and attraction induced by NTN1 by phosphorylating its receptor DDC
Tyrosine-protein kinase Lyn (LYN, UniProt P07948), EC 2.7.10.2